Parasitic Infection Pathways

Organism: Homo sapiens
Source: Reactome R-HSA-9824443; GO: biological process involved in interspecies interaction between organisms (GO:0044419)

Parasitic infection pathways aim to capture molecular mechanisms of human parasitic diseases related to parasite adhesion to and invasion of human host cells and tissues, toxigenicity (interaction of parasite-produced toxins with the human host), and evasion of the host's immune defense.
Parasitic infection pathways currently include Leishmania infection-related pathways.
The parasites of the genus Leishmania are blood flagellates transmitted to humans by sandflies. Leishmania causes infections of the skin and mucous membranes that can spread to internal organs (viscera), such as liver, spleen and bone marrow. Visceral leishmaniasis is often fatal.

Part of: Infectious disease
Child pathways:
- Leishmania infection

Participating genes (sub-pathways included) (239): ABI1, ABI2, ABL1, ACTB, ACTG1, ACTR2, ACTR3, ADAM17, ADCY1, ADCY2, ADCY3, ADCY4, ADCY5, ADCY6, ADCY7, ADCY8, ADCY9, ADORA2B, AHCYL1, ARPC1A, ARPC1B, ARPC2, ARPC3, ARPC4, ARPC5, BAIAP2, BRK1, BTK, C3, C3AR1, CALM1, CASP1, CD163, CD247, CD3G, CDC42, CREB1, CRK, CTSG, CYBA, CYFIP1, CYFIP2, CYSLTR1, CYSLTR2, DOCK1, DPEP1, DPEP2, DVL1, DVL2, DVL3, ELMO1, ELMO2, ENTPD1, ENTPD5, FCGR1A, FCGR2A, FCGR3A, FGR, FURIN, FYN, FZD7, GGT1, GGT5, GNAI1, GNAI2, GNAI3, GNAS, GNAT3, GNAZ, GNB1, GNB2, GNB3, GNB4, GNB5, GNG10, GNG11, GNG12, GNG13, GNG2, GNG3, GNG4, GNG5, GNG7, GNG8, GNGT1, GNGT2, GRB2, GSDMD, HCK, HMOX1, HSP90AB1, IGHG1, IGHG2, IGHG3, IGHG4, IGHV, IGHV1-2, IGHV1-46, IGHV1-69, IGHV2-5, IGHV2-70, IGHV3-11, IGHV3-13, IGHV3-23, IGHV3-30, IGHV3-33, IGHV3-48, IGHV3-53, IGHV3-7, IGHV3-9, IGHV4-34, IGHV4-39, IGHV4-59, IGHV7-81, IGKC, IGKV1-12, IGKV1-16, IGKV1-17, IGKV1-5, IGKV1D-12, IGKV1D-16, IGKV1D-33, IGKV1D-39, IGKV2-29, IGKV2-30, IGKV2D-28, IGKV2D-30, IGKV2D-40, IGKV3-11, IGKV3-15, IGKV3-20, IGKV3D-20, IGKV4-1, IGKV5-2, IGLC1, IGLC2, IGLC3, IGLC6, IGLC7, IGLV, IGLV1-36, IGLV1-40, IGLV1-44, IGLV1-47, IGLV1-51, IGLV10-54, IGLV11-55, IGLV2-11, IGLV2-14, IGLV2-18, IGLV2-23, IGLV2-33, IGLV2-8, IGLV3-1, IGLV3-12, IGLV3-16, IGLV3-19, IGLV3-21, IGLV3-22, IGLV3-25, IGLV3-27, IGLV4-3, IGLV4-60, IGLV4-69, IGLV5-37, IGLV5-45, IGLV6-57, IGLV7-43, IGLV7-46, IGLV8-61, IL10, IL18, IL1A, IL1B, IL6, ITPR1, ITPR2, ITPR3, JUN, LYN, MAPK1, MAPK14, MAPK3, MAPK8, MEFV, MYH2, MYH9, MYO10, MYO1C, MYO5A, MYO9B, NCK1, NCKAP1, NCKAP1L, NCKIPSD, NFKB1, NFKB2, NLRP3, NOX1, NOXA1, NOXO1, NT5E, P2RX4, P2RX7, PLCG1, PLCG2, PLK2, PRKACA, PRKACB, PRKACG, PRKAR1A, PRKAR1B, PRKAR2A, PRKAR2B, PRKX, PSTPIP1, PTK2, PYCARD, RAC1, RELA, RHBDF2, SRC, SUGT1, SYK, TXN, TXNIP, VAV1, VAV2, VAV3, WAS, WASF1, WASF2, WASF3, WASL, WIPF1, WIPF2, WIPF3, WNT5A, YES1
Leishmania major genes: LPG1G2